Phenylhydrazines
Mus musculus, Comparative Toxicogenomics Database, MeSH D010659

Interactions in context:
- Phenylhydrazines binds to and results in increased activity of AHR protein (PMID 11790108)
